Reaction: H2O + L-Glutamine + UTP + Adenosine 5-O-(3-thiotriphosphate) <-> ADP + L-Glutamate + CTP + Thiophosphate (SABIO-RK)

Lactococcus lactis: CTP synthase (EC 6.3.4.2), pyrG (Q9CI75). Source: Lid L11 of the glutamine amidotransferase domain of CTP synthase mediates allosteric GTP activation of glutaminase activity (PMID 15670165).
  UTP + Adenosine 5-O-(3-thiotriphosphate) + H2O + L-Glutamine => Thiophosphate + CTP + L-Glutamate + ADP; activated by GTP; rate law Michaelis-Menten; recombinant; pH 8, 30 °C; concentration(Adenosine 5-O-(3-thiotriphosphate)) 0.001 M, concentration(UTP) 0.001 M, concentration(GTP) 0 to 0.0025 M, kcat 1.65 ± 0.03 s^-1, concentration(L-Glutamine) 0.01 M, Activation constant(GTP) 0.00153 ± 5e-05 M
  H2O + Adenosine 5-O-(3-thiotriphosphate) + UTP + L-Glutamine => ADP + CTP + Thiophosphate + L-Glutamate; activated by GTP